CcpA regulon
Staphylococcus aureus subsp. aureus N315, RegPrecise 3

Biological process: Carbon catabolism
Effector: HPr, phosphocarrier protein; Fructose-1,6-diphosphate
Regulator family: LacI
Regulator locus tag: SA1557
Regulog: CcpA - Staphylococcaceae
Regulator type: Transcription factor
Regulation mode: repressor (activator)
Size: 124 genes in 73 operons
Method: comparative genomics reconstruction; positions are relative to the first gene's start codon

Regulated operons:
- ccpA. Site: AATAAAACGTTTACAA at -71 (score 4.6). Genes: ccpA (SA1557): catabolite control protein A.
- arg. Site: TGGTAAGCGCATACAT at -51 (score 4.3). Genes: arg (SA1968): arginase.
- arcA-arcB-arcD-arcC-arcR. Site: ATGtAAGCGtTTgaAg at -62 (score 4). Genes: arcA (SA2428): arginine deiminase; arcB (SA2427): ornithine carbamoyltransferase; arcD (SA2426): arginine/ornithine antiporter; arcC (SA2425): carbamate kinase; arcR (SA2424): transcription regulator of arginine catabolism, Crp/Fnr family.
- araB. Site: AAGAAAACGCTTGCAA at -53 (score 4.7). Genes: araB (SA0510): putative L-ribulokinase.
- aldA. Site: ATGTAAACGCTTACTA at -103 (score 5). Genes: aldA (SA0162): aldehyde dehydrogenase.
- ald. Site: TTGATTGCGCTTTCAA at -52 (score 4.5). Genes: ald (SA1531): alanine dehydrogenase.
- acuA-acuC. Site: GTGAAAACGCTTTCTT at -147 (score 4.7). Genes: acuA (SA1555): acetoin utilization protein AcuA; acuC (SA1556): acetoin utilization protein AcuC.
- acsA. Site: AAGAAAGCGTTTTCAC at -37 (score 4.7). Genes: acsA (SA1554): acetyl-CoA synthetase.
- aapA-aapA. Site: AAGAAAACGCTTACAC at -54 (score 4.7). Genes: aapA (SA2226): D-serine/D-alanine/glycine transporter; aapA (SA2227): D-serine/D-alanine/glycine transporter.
- hutU-hutI. Site: ATGTAAGCGTTTTAAA at -57 (score 4.9). Genes: hutU (SA2122): urocanate hydratase; hutI (SA2121): imidazolonepropionase.
- hutH. Site: ATGAAAACGTATACTT at -59 (score 4.6). Genes: hutH (SA0008): histidine ammonia-lyase.
- hla. Site: TTGTAATCGATTACAT at -334 (score 4.8). Genes: hla (SA1007): Alpha-Hemolysin.
- gudP. Site: TTGTAAACGCTTTCCA at -148 (score 4.7). Genes: gudP (SA2300): glucarate transporter.
- gudB. Sites: TTGTAAGGGCTTTAAA at -84 (score 4.5); TTGAAAGCGAAATCAT at -42 (score 4.3). Genes: gudB (SA0819): NAD-specific glutamate dehydrogenase.
- gntR-gntK-gntP. Site: AAGAAAGCGCTTGCAA at -79 (score 4.7). Genes: gntR (SA2295): gluconate operon transcriptional repressor; gntK (SA2294): gluconokinase; gntP (SA2293): gluconate permease.
- glvR. Site: TAGTAAACGCTTACAC at -241 (score 4.7). Genes: glvR (SA2115): transcriptional regulator of maltose utilization, RpiR family.
- glvC. Site: GTGTAAGCGTTTACTA at -104 (score 4.7). Genes: glvC (SA2114): maltose-specific enzyme IICB of PTS system.
- gltS. Site: TTTATAACGCTTACAT at -64 (score 4.5). Genes: gltS (SA2135): sodium/glutamate symporter.
- glpT. Site: TTGACAACGCTTTCAT at -76 (score 4.8). Genes: glpT (SA0325): glycerol-3-phosphate transporter.
- glpF-glpK-glpD. Site: TTGACAACGCTTTCAT at -133 (score 4.8). Genes: glpF (SA1140): glycerol uptake facilitator; glpK (SA1141): glycerol kinase; glpD (SA1142): aerobic glycerol-3-phosphate dehydrogenase.
- glcA. Site: TTGAAAACGCATACTT at -269 (score 4.6). Genes: glcA (SA0183): glucose-specific PTS enzyme IIABC.
- fruR-fruB-fruA. Site: GTGAAAGCGTACTCAT at -43 (score 4). Genes: fruR (SA0653): transcription repressor of fructose operon, DeoR family; fruB (SA0654): fructose 1-phosphate kinase; fruA (SA0655): PTS system fructose-specific IIABC component.
- fhs. Site: ATGAAAGCGCTAACCC at -130 (score 4.1). Genes: fhs (SA1553): formyltetrahydrofolate synthetase.
- fbp. Site: ATGTTAACGTTTTCTT at -83 (score 4.7). Genes: fbp (SA2304): fructose-bisphosphatase.
- fbaA. Site: ATGTATACGTTTGCAT at -142 (score 4.5). Genes: fbaA (SA1927): fructose-bisphosphate aldolase.
- fadX-fadE. Site: TTGTAAGGGTTTACAC at -64 (score 4.6). Genes: fadX (SA0227): putative acetyl-CoA transferase; fadE (SA0226): putative acyl-CoA synthetase.
- SA1633. Site: TTGTAAACGTTTACAA at -38 (score 5.2). Genes: SA1633: beta-lactamase.
- drp35. Site: ATGAAACCGTTATCAT at -84 (score 4.6). Genes: drp35 (SA2480): lactonase Drp35.
- dra2. Site: ATGTATGCGGTTACAT at -115 (score 4.6). Genes: dra2 (SA1939): deoxyribose-phosphate aldolase paralog.
- dhaK-dhaL-SA0607. Site: ATGATAGCGCATTCAT at -64 (score 4.6). Genes: dhaK (SA0605): dihydroxyacetone kinase, DhaK subunit; dhaL (SA0606): dihydroxyacetone kinase, DhaL subunit; SA0607: hypothetical protein.
- citZ-citC. Site: TTGAAAGCCATTTCAT at -43 (score 4.7). Genes: citZ (SA1518): citrate synthase; citC (SA1517): isocitrate dehydrogenase.
- citB. Site: AATTAAGCGTTTTCTA at -103 (score 4.4). Genes: citB (SA1184): aconitate hydratase.
- SA0184-murQ-murT-murR. Site: ATGTAAGCGATTACAC at -63 (score 4.8). Genes: SA0184: hypothetical protein; murQ (SA0185): N-acetylmuramic acid 6-phosphate etherase; murT (SA0186): predicted N-acetylmuramate PTS system, IIBC components; murR (SA0187): predicted N-acetylmuramate-6-phosphate-responsive transcriptional regulator, RpiR family.
- rocD. Site: ATGTAAGGGTTTTCAA at -150 (score 4.9). Genes: rocD (SA0818): ornithine aminotransferase.
- rocA. Site: ATGAAAGCGATTGCAA at -112 (score 4.7). Genes: rocA (SA2341): 1-pyrroline-5-carboxylate dehydrogenase.
- rbsU-rbsD-rbsK. Site: ATGAAAACGCATGCAT at -86 (score 4.6). Genes: rbsU (SA0260): ribose transporter RbsU; rbsD (SA0259): ribose permease; rbsK (SA0258): ribokinase.
- putP. Site: ACGAAAGCGCTTCCTA at -137 (score 4.1). Genes: putP (SA1718): high affinity proline permease.
- putA. Site: ATGAAAACGCTTTCTC at -71 (score 4.7). Genes: putA (SA1585): proline dehydrogenase.
- pfoR-sdaAB-sdaAA. Site: TTGAAAACGTTTTCTT at -76 (score 5). Genes: pfoR (SA2320): putative PTS transporter; sdaAB (SA2319): L-serine dehydratase beta chain; sdaAA (SA2318): L-serine dehydratase alpha chain.
- pflB-pflA. Site: ATGAAAACGTTAACAT at -59 (score 4.9). Genes: pflB (SA0218): Pyruvate formate lyase; pflA (SA0219): Pyruvate formate lyase activating enzyme.
- pfkA-pykA. Site: TTTAAAACGTTTACAT at -151 (score 4.8). Genes: pfkA (SA1521): 6-phosphofructokinase; pykA (SA1520): pyruvate kinase.
- pckA. Site: ATGTAAAGGCTTACAT at -44 (score 5). Genes: pckA (SA1609): phosphoenolpyruvate carboxykinase.
- nupC. Site: ATGTTAGCCCTTCCAT at -63 (score 4.4). Genes: nupC (SA0479): pyrimidine nucleoside transporter.
- nanK. Site: TTGTAAACGCTATCAT at -109 (score 4.9). Genes: nanK (SA0305): predicted N-acetyl-D-mannosamine kinase, ROK family.
- nanA-nanT. Site: ATGATAGCGTTTACAA at -64 (score 4.9). Genes: nanA (SA0304): N-acetylneuraminate lyase; nanT (SA0303): predicted sialic acid transporter.
- mvaS. Site: ATTAAAACGCTTACAA at -123 (score 4.9). Genes: mvaS (SA2334): 3-hydroxy-3-methylglutaryl CoA synthase.
- mvaA. Site: TTGTAAGCGTTTTAAT at -147 (score 4.9). Genes: mvaA (SA2333): hydroxymethylglutaryl-CoA reductase.
- manR. Site: TTAAAAACGCTTACAC at -45 (score 4.2). Genes: manR (SA2433): antiterminator for mannose operon, BglG family.
- manP-manA. Site: GAGAATACGCTTACAA at -37 (score 4.3). Genes: manP (SA2434): PTS system mannose-specific EIIBCA component; manA (SA2435): mannose-6-phosphate isomerase.
- msmX-mdxE-mdxF-mdxG-gfoA-gfoB-gfoI. Site: ATGTAAACGTTTACAA at -130 (score 5.2). Genes: msmX (SA0206): putative maltodexrtrin ABC transporter, ATP-binding protein; mdxE (SA0207): putative maltodexrtrin ABC transporter, substrate-binding protein; mdxF (SA0208): putative maltodexrtrin ABC transporter, permease protein 1; mdxG (SA0209): putative maltodexrtrin ABC transporter, permease protein 2; gfoA (SA0210): putative glucose dehydrogenase A; gfoB (SA0211): putative glucose dehydrogenase B; gfoI (SA0212): putative sugar isomerase.
- malR-malA. Site: TTGGAAGCGTTTTCCA at -43 (score 4.4). Genes: malR (SA1339): maltose operon transcriptional repressor; malA (SA1338): alpha-D-1,4-glucosidase.
- lip. Site: ATGTAAACGCTTTCTC at -137 (score 4.7). Genes: lip (SA2463): triacylglycerol lipase precursor.
- kbl. Site: ATGATAAGGCTTTCAA at -79 (score 4.6). Genes: kbl (SA0508): 2-amino-3-ketobutyrate coenzyme A ligase.
- ipdC. Site: TTGTTAGCGTTTTCAC at -97 (score 4.6). Genes: ipdC (SA0182): indole-3-pyruvate decarboxylase homolog.
- treP-treA-treR. Site: TTGAAAGCCTTTACAT at -68 (score 4.9). Genes: treP (SA0432): phosphotransferase system trehalose-specific enzyme IIBC component homolog; treA (SA0433): trehalose-6-phosphate hydrolase; treR (SA0434): trehalose-6-phosphate-responsive transcriptional regulator.
- spa. Site: ATTAAACCGCTTTCAT at -237 (score 4.6). Genes: spa (SA0107): Immunoglobulin G binding protein A precursor.
- sdhC-sdhA-sdhB. Site: GTGGAAGCGTTTTCTA at -235 (score 4.4). Genes: sdhC (SA0994): succinate dehydrogenase cytochrome b subunit; sdhA (SA0995): succinate dehydrogenase flavoprotein subunit; sdhB (SA0996): succinate dehydrogenase iron-sulfur protein subunit.
- sdcS. Site: TTGAAAGCGCATTCAT at -162 (score 4.9). Genes: sdcS (SA1732): sodium-dependent dicarboxylate transporter.
- scrR. Site: TTTAAAGCGGTTACAC at -65 (score 4.3). Genes: scrR (SA1847): sucrose operon repressor.
- scrA. Sites: ATGAATGCGCTATCAA at -127 (score 4.6); TTGGAACCGGTTACAA at -61 (score 4.4). Genes: scrA (SA2167): PTS system, sucrose-specific IIBC component.
- SAS074. Site: TTGAAAACGATTACAA at -64 (score 5). Genes: SAS074: hypothetical protein.
- SA2109. Site: CTGTAAACGATTGCAT at -122 (score 4.2). Genes: SA2109: probable amino-acid or metabolite transporter.
- SA2105. Site: ATGTAAGCGTTTTCCA at -117 (score 4.7). Genes: SA2105: hypothetical protein.
- SA1975-SA1974-SA1973. Site: TTGTAATCGTTTTCAA at -128 (score 5). Genes: SA1975: predicted membrane-bound hydrolase; SA1974: UDP-N-acetylglucosamine pyrophosphorylase; SA1973: hemolysin III.
- SA1437-SA1436-SA1435-SA1434-SA1433-SA1432. Site: ATGAAAAGGTATTCAA at -50 (score 4.5). Genes: SA1437: allophanate hydrolase subunit 1; SA1436: allophanate hydrolase subunit 2; SA1435: acetyl-CoA carboxylase (biotin carboxyl carrier subunit); SA1434: acetyl-CoA carboxylase (biotin carboxylase subunit); SA1433: putative lactame utilization protein; SA1432: putative transporter.
- SA1162. Site: GTGAAAGCGCTTGCTT at -27 (score 4.4). Genes: SA1162: hypothetical protein.
- SA0873. Site: ATGTAACGGTTTTCAA at -62 (score 4.6). Genes: SA0873: DJ-1/PfpI family protein.
- SA0511. Site: AAGAAAGCGCTTTTAT at -97 (score 4.4). Genes: SA0511: uncharacterized epimerase/dehydratase.
- SA0299-SA0300-SA0301-nupC2. Site: ATGTAAGCGTTTACAA at -93 (score 5.3). Genes: SA0299: hypothetical protein; SA0300: hypothetical protein; SA0301: hypothetical protein; nupC2 (SA0302): probable pyrimidine nucleoside transport protein.
- SA0225-fadN-fadA. Site: GTGTAAGCGTTTACAA at -86 (score 4.9). Genes: SA0225: short-chain acyl-CoA oxidase; fadN (SA0224): putative 3-hydroxyacyl-CoA dehydrogenase; fadA (SA0223): putative acetyl-CoA acetyltransferase.
- yusH. Site: ATGTAAACGTTTACTA at -152 (score 5). Genes: yusH (SA0760): hypothetical protein.
- uhpT. Site: TATTAAGCGCTTACAC at -61 (score 4.3). Genes: uhpT (SA0214): hexose phosphate transport protein.
- tst. Site: ATGTAAACGTTTACAC at -39 (score 4.9). Genes: tst (SA1819): toxic shock syndrome toxin-1.
